flavin biosynthesis I (bacteria and plants) (MetaCyc pathway)

9 reactions in ModelSEED biochemistry, ordered through shared intermediates.

1. 3 H2O + GTP => PPi + Formate + 2 H+ + 2,5-Diamino-6-(5'-phosphoribosylamino)-4-pyrimidineone
  GTP 7,8-8,9-dihydrolase (diphosphate-forming), rxn00300; EC 3.5.4.25
2. H2O + H+ + 2,5-Diamino-6-(5'-phosphoribosylamino)-4-pyrimidineone => NH3 + 5-Amino-6--5-phosphoribosylaminouracil
  2,5-Diamino-6-hydroxy-4-(5-phosphoribosylamino)-pyrimidine 2-aminohydrolase, rxn02475; EC 3.5.4.26
3. NADP + 5-Amino-6--5-phosphoribitylaminouracil <=> NADPH + H+ + 5-Amino-6--5-phosphoribosylaminouracil
  5-amino-6-(5-phosphoribitylamino)uracil:NADP+ 1'-oxidoreductase, rxn02474; EC 1.1.1.193; dG'0 8.0 +/- 0.4 kcal/mol (eQuilibrator)
4. H2O + 5-Amino-6--5-phosphoribitylaminouracil => Phosphate + 4--1-D-Ribitylamino-5-aminouracil
  R07280, rxn05039; EC 3.1.3.-, 3.1.3.104; dG'0 -3.6 +/- 0.3 kcal/mol (eQuilibrator)
5. 4--1-D-Ribitylamino-5-aminouracil + 3-4-dihydroxy-2-butanone4-phosphate => 2 H2O + Phosphate + 6-7-Dimethyl-8--1-D-ribityllumazine
  5-amino-6-(D-ribitylamino)uracil butanedionetransferase, rxn03080; EC 2.5.1.78
6. 2 6-7-Dimethyl-8--1-D-ribityllumazine => Riboflavin + 4--1-D-Ribitylamino-5-aminouracil
  6,7-Dimethyl-8-(1-D-ribityl)lumazine:6,7-dimethyl-8-(1-D-ribityl)lumazine 2,3-butanediyltransferase, rxn00048; EC 2.5.1.9
7. ATP + Riboflavin <=> ADP + FMN + H+
  ATP:riboflavin 5'-phosphotransferase, rxn00392; EC 2.7.1.26; dG'0 4.9 +/- 0.8 kcal/mol (eQuilibrator)
8. ATP + FMN + H+ <=> PPi + FAD
  ATP:FMN adenylyltransferase, rxn00122; EC 2.7.7.2
9. D-Ribulose5-phosphate => Formate + H+ + 3-4-dihydroxy-2-butanone4-phosphate
  D-ribulose 5-phosphate formate-lyase (L-3,4-dihydroxybutan-2-one 4-phosphate-forming), rxn05040; EC 4.1.99.12; dG'0 -18.8 +/- 0.6 kcal/mol (eQuilibrator)

Classes: Flavin Biosynthesis; Vitamin Biosynthesis; Cofactor, Prosthetic Group, Electron Carrier, and Vitamin Biosynthesis

Contains: flavin biosynthesis IV (mammalian)